Reaction: Prolyl-Tryptophanyl-Lysine [side 1] = Prolyl-Tryptophanyl-Lysine [side 2]
Mass and charge balanced. Transport between compartments.
Compounds:
- Prolyl-Tryptophanyl-Lysine (MNXM744862; biggM:protrplys), C22H32N5O4, charge 1, SMILES [NH3+]CCCC[C@@H](NC(=O)[C@H](CC1=CNC2=C1C=CC=C2)NC(=O)C1CCCN1)C(=O)O

The same reaction in each source database:
- BiGG: Prolyl-Tryptophanyl-Lysine [model boundary] = Prolyl-Tryptophanyl-Lysine [extracellular]

Names: Exchange of ProTrpLys

Source identifiers: BiGG EX_protrplys_e
MetaNetX MNXR157072
